Possible cross-feeding pathway of facultative methylotroph Methyloceanibacter caenitepidi Gela4 on methanotroph Methylocaldum marinum S8
Possible cross-feeding pathway of facultative methylotroph Methyloceanibacter caenitepidi Gela4 on methanotroph Methylocaldum marinum S8. Mio Takeuchi, et al. PLoS One. 2019;14(3):e0213535. PMC6417678, F3

Red and blue arrows indicate genes that were upregulated (log2FC > 0.3, FDR < 0.05) and downregulated (log2FC < −0.3, FDR < 0.05) in co-culture.
